YLR046C (SGD:S000004036)
GO-CAM causal activity model. Organism: Saccharomyces cerevisiae S288C.

Annotated activities:
- YLR046C has no recorded biological process [no data found: GO_REF:0000015]
- YLR046C has no recorded molecular function [no data found: GO_REF:0000015]
Other statements:
- YLR046C (located in fungal-type vacuole) [high throughput direct assay: PMID 26928762]